ODea2007 - A homeostatic model of IκB metabolism to control constitutive NF-κB activity (BioModels MODEL1908270002)

Insert Citation

Questions concerning the paper should be addressed to the corresponding author. Alexander Hoffmann ([e-mail removed])


The original model was written and simulated within MathWorks MatLab 2006a using the ode15s (stiff/NDF) solver. It is highly recommended that those wanting to model this system use the MatLab version which we will freely provide upon request. As always, simulation results vary according to the numerical solver used.

Translation to SBML Level 2.1 was performed via reconstruction of the model within MathWorks SimBiology Desktop (version 2.1) followed by an Export to SBML.
Publication: A homeostatic model of IkappaB metabolism to control constitutive NF-kappaB activity. | O'Dea EL, Barken D, Peralta RQ, Tran KT, Werner SL, Kearns JD, Levchenko A, Hoffmann A | Molecular Systems Biology , 0/ 2007 , Volume 3 , pages: 111 , PubMed ID: 17486138 | Signaling Systems Laboratory, Department of Chemistry and Biochemistry, UCSD, La Jolla, CA 92037, USA. | Cellular signal transduction pathways are usually studied following administration of an external stimulus. However, disease-associated aberrant activity of the pathway is often due to misregulation of the equilibrium state. The transcription factor NF-kappaB is typically described as being held inactive in the cytoplasm by binding its inhibitor, IkappaB, until an external stimulus triggers IkappaB degradation through an IkappaB kinase-dependent degradation pathway. Combining genetic, biochemical, and computational tools, we investigate steady-state regulation of the NF-kappaB signaling module and its impact on stimulus responsiveness. We present newly measured in vivo degradation rate constants for NF-kappaB-bound and -unbound IkappaB proteins that are critical for accurate computational predictions of steady-state IkappaB protein levels and basal NF-kappaB activity. Simulations reveal a homeostatic NF-kappaB signaling module in which differential degradation rates of free and bound pools of IkappaB represent a novel cross-regulation mechanism that imparts functional robustness to the signaling module.

Format: SBML (L2V4)

Annotations: isDescribedBy (1 statement); PubMed 17486138; hasProperty (2 statements); Mathematical Modelling Ontology Ordinary differential equation model; NCIt NFKB Signaling Pathway